Reaction: a nitrile (MNXM728770) + H2O (WATER) = an aliphatic aldoxime (MNXM728808)
Not balanced or not checked.

The same reaction in each source database:
- Rhea: an aliphatic aldoxime = a nitrile + H2O

Names: aliphatic aldoxime dehydratase
EC numbers: 4.8.1.2 (aliphatic aldoxime dehydratase)
Source identifiers: Rhea 11316
MetaNetX MNXR165456
